β-alanine biosynthesis I

4 reactions in ModelSEED biochemistry, ordered through shared intermediates.

1. primary-amine oxidase (rxn02250): H2O + O2 + 1,3-Propanediamine => NH3 + H2O2 + 3-Aminopropanal. EC 1.4.3.21, 1.4.3.22, 1.4.3.6; dG'0 -24.0 +/- 1.1 kcal/mol (Group contribution)
2. 3-aminopropanal:NAD+ oxidoreductase (rxn00653): H2O + NAD + 3-Aminopropanal => NADH + 2 H+ + beta-Alanine. EC 1.2.1.-, 1.2.1.19, 1.2.1.3, 1.2.1.5
3. RXN-6382.c (rxn24151): H2O + 3-Aminopropanal + NAD-P-OR-NOP <=> 2 H+ + beta-Alanine + NADH-P-OR-NOP. EC 1.2.1.3
4. RXN-6382.c.metaexp.NADP_NADPH (rxn24152): H2O + NADP + 3-Aminopropanal => NADPH + 2 H+ + beta-Alanine. EC 1.2.1.3

Classes: Other Amino Acid Biosynthesis; Amino Acid Biosynthesis